CTP biosynthesis via salvage pathway in Clostridium perfringens (strain ATCC 13124 / DSM 756 / JCM 1290 / NCIMB 6125 / NCTC 8237 / Type A)

Class: Pyrimidine metabolism

Sub-pathway: CTP from cytidine
Step 1 of 3: Uridine kinase, gene udk (CPF_2023), UniProt Q0TPI4, EC 2.7.1.48
  uridine + ATP = UMP + ADP + H(+) [RHEA:16825]
  cytidine + ATP = CMP + ADP + H(+) [RHEA:24674]
  Location: Cytoplasm
  Evidence for the pathway: by sequence model
